Text mining of the figure suggests these Homo sapiens genes: CCR4, VCAM1, ICAM1, AKT1, BAX

Caption: Schematic overview of chemokine-like factor 1 (CKLF1) involved in ischemic encephalopathy via MAPK and AKT/NF-κB signaling pathway. In the rat ischemia-reperfusion model, CKLF1 expression was increased at the ischemic site. When anti-CKLF1 antibody and IMM-H004 were added, the inflammatory response at the ischemic site was reduced, neuron degeneration and apoptosis and glucose metabolism got rescued. (A color version of this figure is available in the online journal.)
Paper: Chemokine-like factor 1: A promising therapeutic target in human diseases. Xiaopeng Cai, et al. Exp Biol Med (Maywood). 2020 Oct;245(16):1518-1528. PMC7553088, F4
Pathway figure: Chemokine-like factor 1: A promising therapeutic target in human diseases
